MNXR194571: reaction in the MetaNetX namespace

Reaction: acetyl-CoA (MNXM1104266) + tryptamine (MNXM806) = H(+) (MNXM1) + N-acetyltryptamine (MNXM63586) + CoA (MNXM727276)
Mass and charge balanced.
Compounds:
- acetyl-CoA (MNXM1104266; chebi:57288), C23H34N7O17P3S, charge -4, SMILES CC(=O)SCCNC(=O)CCNC(=O)[C@H](O)C(C)(C)COP(=O)([O-])OP(=O)([O-])OC[C@H]1O[C@@H](N2C=NC3=C2N=CN=C3N)[C@H](O)[C@@H]1OP(=O)([O-])[O-]
- tryptamine (MNXM806; chebi:57887), C10H13N2, charge 1, SMILES [NH3+]CCC1=CNC2=CC=CC=C12
- H(+) (MNXM1; mnx:PROTON), H, charge 1, SMILES [H+]
- N-acetyltryptamine (MNXM63586; chebi:55515), C12H14N2O, charge 0, SMILES CC(=O)NCCC1=CNC2=CC=CC=C12
- CoA (MNXM727276; chebi:57287), C21H32N7O16P3S, charge -4, SMILES CC(C)(COP(=O)([O-])OP(=O)([O-])OC[C@H]1O[C@@H](N2C=NC3=C2N=CN=C3N)[C@H](O)[C@@H]1OP(=O)([O-])[O-])[C@@H](O)C(=O)NCCC(=O)NCCS

The same reaction in each source database:
- Rhea 66196: tryptamine + acetyl-CoA = N-acetyltryptamine + CoA + H(+)
